DTTP biosynthesis in Helicobacter pylori (strain J99 / ATCC 700824) (Campylobacter pylori J99)

Class: Pyrimidine metabolism

Member: Flavin-dependent thymidylate synthase, gene thyX (jhp_1421), UniProt Q9ZJ93, EC 2.1.1.148
  dUMP + (6R)-5,10-methylene-5,6,7,8-tetrahydrofolate + NADPH + H(+) = dTMP + (6S)-5,6,7,8-tetrahydrofolate + NADP(+) [RHEA:29043]
  Cofactors: FAD
  Function: Catalyzes the reductive methylation of 2'-deoxyuridine-5'-monophosphate (dUMP) to 2'-deoxythymidine-5'-monophosphate (dTMP) while utilizing 5,10-methylenetetrahydrofolate (mTHF) as the methyl donor, and NADPH and FADH(2) as the reductant.
  Evidence for the pathway: by sequence model
